Pathway figure: Insulin resistance in chronic kidney disease
Paper: Insulin Resistance in Patients with Chronic Kidney Disease. Min-Tser Liao, et al. J Biomed Biotechnol. 2012;2012:691369. PMC3420350, Figure 1
Possible Homo sapiens genes, matched automatically to the figure's text: STAT6, GSK3B, IKBKB, MAPK1, SLC2A4, STAT5B, AKT1, JAK2, STAT4, SOCS3, KRAS, MTOR, GSK3A, NRAS, AKT2, JAK1, MAPK3, PRKCZ, AKT3, ADIPOQ, PRKCQ, STAT5A, STAT1, HRAS, JAK3, TNF, IRS2, PRKCE, PIK3CB, PIK3R5, PRKCD, IRS4, IRS1, PRKCH, PRKCI, PRKD3, PRKCA, PIK3R6, PIK3R3, STAT3, MAPK10, STAT2, MAPK8, PRKCG, MAP2K1, PIK3R4, PIK3CG, PRKCB, MAP2K2, PIK3CA, MAPK9, PIK3CD, TYK2, IL6

Caption: Insulin resistance in chronic kidney disease. Renal failure and adipose tissue lead to systemic inflammation and increased plasma levels of adipokines. TNF-α activates adipose tissue lipolysis, which generates free-fatty acids (FFAs). On muscle cells, FFAs activate transcription factors, such as peroxisome proliferator-activated receptor (PPAR), and generate messengers including diacylglycerol (DAG) and long-chain acyl-CoA (LCA-CoA), which will lead to protein kinase C (PKC) activation and dephosphorylation of insulin receptor substrate (IRS)-1/2. On muscle cells, TNF-α activates a series of kinases including IKK-β, c-Jun NH2-terminal kinase (JNK), extracellular signal-regulated kinase (ERK), protein kinase C (PKC), Akt (PKB), mammalian target of rapamycin (mTOR), and glycogen synthase kinase 3 (GSK3) responsible for phosphorylation of insulin receptor (InsR) and IRS-1 on serine/threonine residues. Inhibition of IRS-1 function will block Akt leading to cytosol glucose transporter 4 (GLUT4) sequestration. Fetuin-A could also inhibit IRS and induce low-grade inflammation. IL-6 is responsible for the induction of different suppressors of cytokine signaling (SOCS) proteins through the Janus kinase/signal transducer and activator of transcription (Jak/STAT)-signaling pathway. SOCS will inhibit IRS-1/2 and protein kinase A. Endoplasmic reticulum stress seems to be another factor linking inflammation and insulin resistance at the molecular level. Red line illustrates the mechanism of CKD-related factors in IR.
